Regulon: Crp regulon
Species: Shewanella sp W3-18-1
Database: RegPrecise 3
Biological process: Carbon catabolism
Effector: Cyclic 3',5'-AMP
Regulator family: CRP
Regulator locus tag: Sputw3181_3522
Regulog: Crp - Shewanellaceae
Regulator type: Transcription factor
Regulation mode: repressor (activator)
Size: 316 genes in 164 operons
Method: comparative genomics reconstruction; positions are relative to the first gene's start codon

Regulated operons:
Operon fadI-fadJ
  Site: AAGTTAGAATCAGATCACACTT at -136 (score 3.9)
  fadI (Sputw3181_1548): 3-ketoacyl-CoA thiolase (EC 2.3.1.16)
  fadJ (Sputw3181_1549): Enoyl-CoA hydratase (EC 4.2.1.17) / Delta(3)-cis-delta(2)-trans-enoyl-CoA isomerase (EC 5.3.3.8) / 3-hydroxyacyl-CoA dehydrogenase (EC 1.1.1.35) / 3-hydroxybutyryl-CoA epimerase (EC 5.1.2.3)
Operon cctA
  Site: TTACATGATGCAGCGCACATTT at -183 (score 4.4)
  cctA (Sputw3181_1675): cytochrome c3
Operon icd
  Site: AATCGTGATATCGCTCACTATT at -148 (score 4.7)
  icd (Sputw3181_2820): Isocitrate dehydrogenase [NAD] (EC 1.1.1.41)
Operon SO3552-SO3551-Sputw3181_3120
  Site: CTGTGTGATCATGATTGCAAAT at -143 (score 4)
  SO3552 (Sputw3181_3122): Von Willebrand factor type A domain protein
  SO3551 (Sputw3181_3121): RNA polymerase sigma-70 factor, ECF subfamily
  Sputw3181_3120: hypothetical protein
Operon fumB
  Site: AAATGTGATGTAGCCCAAAAAG at -103 (score 4.6)
  fumB (Sputw3181_2218): Fumarate hydratase class I, aerobic (EC 4.2.1.2)
Operon SO2586-SO2585-SO2584
  Site: TTAAGTGACTTATATCACATTG at -269 (score 4.7)
  SO2586 (Sputw3181_2269): inactive homolog of metal-dependent proteases, putative molecular chaperone
  SO2585 (Sputw3181_2268): hypothetical protein
  SO2584 (Sputw3181_2267): Tlr1621 protein
Operon SO4743-deoR-glmS
  Site: TAATTTGATCGGTATCACACTC at -116 (score 4.7)
  SO4743 (Sputw3181_4050): ferrichrome-iron receptor
  deoR (Sputw3181_4049): transcriptional regulator of glmS gene, DeoR family
  glmS (Sputw3181_4048): glucosamine--fructose-6-phosphate aminotransferase [isomerizing] (EC 2.6.1.16)
Operon Sputw3181_1703
  Site: TTTTGTGATCTCCATCACCGTT at -65 (score 5.1)
  Sputw3181_1703: hypothetical protein
Operon SO0439
  Site: AAATGTGAACCAGAGCACACTC at -90 (score 4.5)
  SO0439 (Sputw3181_0540): hypothetical protein
Operon SO1328
  Site: AATGGCGATTCGGCTCACACTC at -109 (score 3.9)
  SO1328 (Sputw3181_3025): transcriptional regulator, LysR family
Operon SO3588
  Sites: AATTTTGAACCAATGCAAATAT at -312 (score 4.1); TATTTTGATTTTAATCAATTTA at -44 (score 4.3)
  SO3588 (Sputw3181_3151): gpr1/fun34/yaaH family protein
Operon bfd
  Site: AAATGTGCGCAGAGTAACAAAT at -125 (score 4)
  bfd (Sputw3181_0646): bacterioferritin-associated ferredoxin
Operon SO3395
  Site: AAACGTGATCAGTTACCCGTAA at -259 (score 3.7)
  SO3395 (Sputw3181_1290): hypothetical protein
Operon deoA-deoB-deoD-2
  Site: AAGTGTGACCTAAATCTATTTG at -136 (score 3.7)
  deoA (Sputw3181_1190): thymidine phosphorylase (EC 2.4.2.4)
  deoB (Sputw3181_1191): phosphopentomutase (EC 5.4.2.7)
  deoD-2 (Sputw3181_1192): purine nucleoside phosphorylase (EC 2.4.2.1)
Operon napD-napA-napG-napH-napB
  Site: AACTTTGATCCCGATCGACTAT at -147 (score 3.9)
  napD (Sputw3181_0796): periplasmic nitrate reductase component NapD
  napA (Sputw3181_0795): periplasmic nitrate reductase precursor (EC 1.7.99.4)
  napG (Sputw3181_0794): ferredoxin-type protein NapG (periplasmic nitrate reductase)
  napH (Sputw3181_0793): polyferredoxin NapH (periplasmic nitrate reductase)
  napB (Sputw3181_0792): nitrate reductase cytochrome c550-type subunit
Operon Sputcn32_0777
  Site: AAACTTGATTCGTGTCACACAA at -140 (score 4.5)
  Sputcn32_0777 (Sputw3181_3398): hypothetical protein
Operon SO4019
  Site: AATAGTGATACAAACCACACTT at -236 (score 4.5)
  SO4019 (Sputw3181_0682): DNA helicase
Operon yceI-SO2891
  Site: TAAATGGATGTAAATCACGATT at -70 (score 3.8)
  yceI (Sputw3181_2375): hypothetical protein
  SO2891 (Sputw3181_2374): type IIA topoisomerase, B subunit
Operon petA-petB-petC-sspA-sspB
  Sites: CACTATGATCTGCTTCTAATTT at -130 (score 3.7); TAATGAGCCCCGCTTCAAACTT at -101 (score 3.7)
  petA (Sputw3181_0665): ubiquinol-cytochrome C reductase iron-sulfur subunit (EC 1.10.2.2)
  petB (Sputw3181_0666): ubiquinol--cytochrome c reductase, cytochrome B subunit (EC 1.10.2.2)
  petC (Sputw3181_0667): ubiquinol cytochrome C oxidoreductase, cytochrome C1 subunit
  sspA (Sputw3181_0668): stringent starvation protein A
  sspB (Sputw3181_0669): stringent starvation protein B
Operon Sputw3181_2769
  Site: TTCCTTGATTTAGATCACACTC at -142 (score 4.1)
  Sputw3181_2769: hypothetical protein
Operon icd
  Site: AAATGTGATCTGTGCCTAAATG at -212 (score 3.9)
  icd (Sputw3181_1779): isocitrate dehydrogenase [NADP] (EC 1.1.1.42); monomeric isocitrate dehydrogenase [NADP] (EC 1.1.1.42)
Operon SO0141
  Site: TTTCGTGACCTAGATTAGATAT at -174 (score 4.2)
  SO0141 (Sputw3181_3939): sensory box/GGDEF family protein
Operon ycbW
  Sites: TATTTTGATATTGAATAAAATA at -63 (score 3.8); TGATGTGCGAGTGTTCAAATAG at -34 (score 3.7); TTATGTTATTAATGCCGCAAAA at -2 (score 3.8)
  ycbW (Sputw3181_1816): probable membrane protein YcbW
Operon tsx
  Site: AATAGTGATTTCTGTCGTGAAT at -268 (score 3.8)
  tsx (Sputw3181_1188): nucleoside-specific channel-forming protein, Tsx
Operon resA-SO2101-Sputw3181_1927-apbE-SO2104-SO2105
  Sites: ATTATTGATGTATATCAAGAAT at -279 (score 4.2); TAACATGACGCAGATCTAATTT at -219 (score 3.9)
  resA (Sputw3181_1925): C-type cytochrome biogenesis protein ResA (thioredoxin)
  SO2101 (Sputw3181_1926): lipoprotein, putative
  Sputw3181_1927: hypothetical protein
  apbE (Sputw3181_1928): thiamin biosynthesis lipoprotein ApbE
  SO2104 (Sputw3181_1929): DNA-binding response regulator for Quinone-reactive Ni/Fe-hydrogenase
  SO2105 (Sputw3181_1930): Signal transduction histidine kinase for Quinone-reactive Ni/Fe-hydrogenase ## FIG-predicted
Operon Sputw3181_3866-SO4505-SO4506-SO4507-SO4508-SO4509-fdhB-1-SO4511
  Site: TTTGATGATCTACTTCAAACTT at -140 (score 4.1)
  Sputw3181_3866: hypothetical protein
  SO4505 (Sputw3181_3867): hypothetical protein probably related to Formate dehydrogenase function
  SO4506 (Sputw3181_3868): iron-sulfur cluster-binding protein
  SO4507 (Sputw3181_3869): putative formate dehydrogenase-specific chaperone
  SO4508 (Sputw3181_3870): formate dehydrogenase subunit or accessory protein
  SO4509 (Sputw3181_3871): formate dehydrogenase-O, major subunit (EC 1.2.1.2)
  fdhB-1 (Sputw3181_3872): formate dehydrogenase-O, iron-sulfur subunit (EC 1.2.1.2); putative formate dehydrogenase iron-sulfur subunit (EC 1.2.1.2)
  SO4511 (Sputw3181_3873): formate dehydrogenase -O, gamma subunit (EC 1.2.1.2)
Operon pckA
  Site: CACCATGATCCAGTTCACACTT at -151 (score 4)
  pckA (Sputw3181_3708): phosphoenolpyruvate carboxykinase [ATP] (EC 4.1.1.49)
Operon sfcA
  Site: TTACGTGACTTAAAGCACGTAT at -54 (score 4.4)
  sfcA (Sputw3181_3391): NAD-dependent malic enzyme (EC 1.1.1.38)
Operon SO3987
  Site: TCTTGTGAGCCAGTTCACGCCT at -83 (score 4)
  SO3987 (Sputw3181_3492): hypothetical protein
Operon fadD-2
  Site: CGTTGTGATGTTTTTCACGATA at -117 (score 4.6)
  fadD-2 (Sputw3181_3197): long-chain-fatty-acid--CoA ligase (EC 6.2.1.3)
Operon yhgI
  Site: AATCGTGATCACTTTTGCAAAA at -129 (score 4.2)
  yhgI (Sputw3181_0119): NfuA Fe-S protein maturation
Operon SO3776
  Site: CAATGTGAGCGGCTTCAAATTG at -147 (score 4.2)
  SO3776 (Sputw3181_0842): hypothetical protein
Operon rplY
  Site: AAATGTGATCTAGATCTCGTGT at -245 (score 4.4)
  rplY (Sputw3181_2113): LSU ribosomal protein L25p
Operon SO3774
  Site: GATAGTGTTGTCCGTCACATTT at -128 (score 3.8)
  SO3774 (Sputw3181_0845): proline dehydrogenase (EC 1.5.99.8) (Proline oxidase) / delta-1-pyrroline-5-carboxylate dehydrogenase (EC 1.5.1.12)
Operon serA-SO0861
  Site: TTATGCGATATTGTTCTAAATT at -142 (score 4.2)
  serA (Sputw3181_0804): D-3-phosphoglycerate dehydrogenase (EC 1.1.1.95)
  SO0861 (Sputw3181_0803): folate-dependent protein for Fe/S cluster synthesis/repair in oxidative stress
Operon SO3553
  Site: ATTTGCAATCATGATCACACAG at -81 (score 4)
  SO3553 (Sputw3181_3123): putative sulfate permease
Operon miaE
  Site: TCATGTGATCCCGATCTCAGTT at -105 (score 4.5)
  miaE (Sputw3181_2617): tRNA-(ms[2]io[6]A)-hydroxylase (EC 1.-.-.-)
Operon Sputcn32_1245
  Sites: ATTTGTGACGCAGATCGAATTG at -263 (score 4.5); ATTTGTAAGTGATTTCCCACTA at -234 (score 3.8)
  Sputcn32_1245 (Sputw3181_2859): transcriptional regulator, MarR family
Operon nrfA
  Sites: AAGTGTGAACAACAACACTATT at -149 (score 3.9); CATTTTGATCTGGCGCAAACTT at -126 (score 4.1)
  nrfA (Sputw3181_3486): cytochrome c552 precursor (EC 1.7.2.2)
Operon SO0318-SO0319-SO0320-SO0321
  Sites: AAAAGTGATAATGTTCTTAGAT at -245 (score 3.8); TATCGTGATTAGCTTGACGTAA at -173 (score 3.9); AAATATGATTTTATTAGCAGTT at -130 (score 4)
  SO0318 (Sputw3181_3818): hypothetical protein
  SO0319 (Sputw3181_3817): conserved domain protein
  SO0320 (Sputw3181_3816): conserved domain protein
  SO0321 (Sputw3181_3815): hypothetical protein
Operon Sputw3181_0966-SO3681
  Site: ATTTTTGAGCAAGATCACGGCT at -76 (score 3.8)
  Sputw3181_0966: hypothetical protein
  SO3681 (Sputw3181_0967): universal stress protein family
Operon SO2111
  Site: ACACGAGATCTAGATCACATTT at -66 (score 4.5)
  SO2111 (Sputw3181_2114): hypothetical protein
Operon nadC
  Sites: AAGTGTGATTAGTGTCACAGTT at -262 (score 4.8); TTTGGTGATTTTTGTCGCGTAA at -154 (score 4.1); TTTTGCGATTTTTATCGACAAA at -125 (score 3.9); TGATGTGATAAAGCTACAAAAT at -92 (score 3.8); GTGTGTGATCTATGCCATAAAT at -57 (score 3.8)
  nadC (Sputw3181_0550): di-and tricarboxylate transporter
Operon gloA
  Sites: TTTTGTGAGCAACAACCAATTT at -120 (score 3.8); ATTAATGATCTCGTTAACGCAA at -4 (score 3.8)
  gloA (Sputw3181_1911): lactoylglutathione lyase (EC 4.4.1.5)
Operon SO3683-SO3684
  Site: AGCCGTGATCTTGCTCAAAAAT at -168 (score 4.3)
  SO3683 (Sputw3181_0965): aldehyde dehydrogenase (EC 1.2.1.3); probable coniferyl aldehyde dehydrogenase (EC 1.2.1.68)
  SO3684 (Sputw3181_0964): transcriptional regulator, TetR family
Operon Sputcn32_1245
  Sites: ATTTGTGACGCAGATCGAATTG at -263 (score 4.5); ATTTGTAAGTGATTTCCCACTA at -234 (score 3.8)
  Sputcn32_1245 (Sputw3181_2859): transcriptional regulator, MarR family
Operon SO3553-purE-purK-SO3556
  Site: ATTTGCAATCATGATCACACAG at -81 (score 4)
  SO3553 (Sputw3181_3123): putative sulfate permease
  purE (Sputw3181_3124): phosphoribosylaminoimidazole carboxylase catalytic subunit (EC 4.1.1.21)
  purK (Sputw3181_3125): phosphoribosylaminoimidazole carboxylase ATPase subunit (EC 4.1.1.21)
  SO3556 (Sputw3181_3126): cyclic nucleotide phosphodiesterase, putative
Operon moaA-moaC-moaD-moaE-modA-modB-modC
  Site: TTGGGTGAGGACTGTCACAGAT at -187 (score 3.8)
  moaA (Sputw3181_0243): molybdenum cofactor biosynthesis protein MoaA
  moaC (Sputw3181_0244): molybdenum cofactor biosynthesis protein MoaC
  moaD (Sputw3181_0245): molybdenum cofactor biosynthesis protein MoaD
  moaE (Sputw3181_0246): molybdenum cofactor biosynthesis protein MoaE
  modA (Sputw3181_0247): molybdenum ABC transporter, substrate-binding protein (TC 3.A.1.8.1)
  modB (Sputw3181_0248): molybdenum transport system permease protein ModB (TC 3.A.1.8.1)
  modC (Sputw3181_0249): molybdenum transport ATP-binding protein ModC (TC 3.A.1.8.1)
Operon SO1064-slyX-def-2-SO1061-spaP-SO1059
  Site: AATAGTGATTAATCTCACTTTC at -57 (score 4.1)
  SO1064 (Sputw3181_0938): FOG: WD40 repeat
  slyX (Sputw3181_0937): protein SlyX
  def-2 (Sputw3181_0936): peptide deformylase (EC 3.5.1.88)
  SO1061 (Sputw3181_0935): TPR domain protein
  spaP (Sputw3181_0934): Putative lipoprotein
  SO1059 (Sputw3181_0933): membrane alanine aminopeptidase N (EC 3.4.11.2)
Operon SO1821
  Site: TTTTGTGATGTTAATCTACATA at -140 (score 4.4)
  SO1821 (Sputw3181_2585): outer membrane porin, putative
Operon ygbA
  Site: TTTTGTGCGCACCTTCATAAAT at -96 (score 4.1)
  ygbA (Sputw3181_3804): nitrosative stress induced protein
Operon SO3120
  Site: AAACGCGATCTTTATCACTATT at -173 (score 4.3)
  SO3120 (Sputw3181_1518): oxidoreductase, Gfo/Idh/MocA family
Operon SO0355-SO0354
  Sites: CTATTTGCGCAGCATCACAAAA at -84 (score 3.8); TAAAGTGATGGGGTAAAAATAA at -45 (score 3.9)
  SO0355 (Sputw3181_3774): long-chain-fatty-acid--CoA ligase (EC 6.2.1.3)
  SO0354 (Sputw3181_3775): inner membrane protein YrbG, predicted calcium/sodium:proton antiporter
Operon SO4118-mshH-mshI
  Sites: TATTGTAATTTAGCCAAAATTT at -313 (score 4); GAATATGACAGGTTTCACGTTT at -114 (score 3.8)
  SO4118 (Sputw3181_3618): NADP-dependent malic enzyme (EC 1.1.1.40)
  mshH (Sputw3181_3617): MSHA biogenesis protein MshH, GGDEF:EAL domain protein
  mshI (Sputw3181_3616): MSHA biogenesis protein MshI
Operon Swoo_2741
  Site: AAATGTGATATTGGTCTTAAAT at -183 (score 4.6)
  Swoo_2741 (Sputw3181_2423): Alkyl hydroperoxide reductase subunit C-like protein
Operon SO4138
  Site: CATTGTGAAGCGTATCATGTAA at -97 (score 4.2)
  SO4138 (Sputw3181_3632): hypothetical protein
Operon ccmA-ccmB-ccmC-ccmD-ccmE
  Site: TTTTGTGATTAGAATCTCAGCG at -213 (score 3.9)
  ccmA (Sputw3181_0188): ABC transporter involved in cytochrome c biogenesis, ATPase component CcmA
  ccmB (Sputw3181_0187): ABC transporter involved in cytochrome c biogenesis, CcmB subunit
  ccmC (Sputw3181_0186): cytochrome c-type biogenesis protein CcmC, putative heme lyase for CcmE
  ccmD (Sputw3181_0185): cytochrome c-type biogenesis protein CcmD, interacts with CcmCE
  ccmE (Sputw3181_0184): cytochrome c-type biogenesis protein CcmE, heme chaperone
Operon scyA
  Sites: CAATTTGATGTGGTTCCAATAA at -229 (score 4); CGCTGAGATTCTAATCACAAAA at -129 (score 3.7)
  scyA (Sputw3181_0189): cytochrome c-type protein
Operon argR
  Site: ATGTGTGACATGGATCTAGTTT at -259 (score 4.2)
  argR (Sputw3181_0721): arginine pathway regulatory protein ArgR, repressor of arg regulon
Operon prlC
  Site: AATTGAGAACTAGTTCACTTTT at -178 (score 4.3)
  prlC (Sputw3181_3978): Oligopeptidase A (EC 3.4.24.70)
Operon SO2858-SO2857-SO2856-SO2855
  Site: AGTCGTGATTGTGCTCACACCA at -75 (score 4.2)
  SO2858 (Sputw3181_1650): hypothetical protein
  SO2857 (Sputw3181_1651): sodium solute symporter family protein
  SO2856 (Sputw3181_1652): predicted signal-transduction protein containing cAMP-binding and CBS domains
  SO2855 (Sputw3181_1653): DNA polymerase III epsilon subunit (EC 2.7.7.7)
Operon acnB
  Site: GAGTGTGACCTGATTCATACTT at -141 (score 4.1)
  acnB (Sputw3181_0534): aconitate hydratase 2 (EC 4.2.1.3) @ 2-methylisocitrate dehydratase (EC 4.2.1.99)
Operon Sputcn32_0539-SO4139
  Site: TTACATGATACGCTTCACAATG at -94 (score 4.3)
  Sputcn32_0539 (Sputw3181_3633): mechanosensitive ion channel
  SO4139 (Sputw3181_3634): tetratricopeptide repeat family protein
Operon hemG-SO3719
  Sites: TTTTGTGAGCAAGCTAAAATTA at -207 (score 4.5); AATTGATATTTAAATCACCTAG at -135 (score 3.9)
  hemG (Sputw3181_0907): protoporphyrinogen IX oxidase, oxygen-independent, HemG (EC 1.3.-.-)
  SO3719 (Sputw3181_0908): hypothetical protein
Operon cydA-cydB
  Site: TAGTGTGACGCTTGTCCCAATA at -204 (score 4.3)
  cydA (Sputw3181_1366): cytochrome d ubiquinol oxidase, subunit I, CydA
  cydB (Sputw3181_1367): cytochrome d ubiquinol oxidase, subunit II, CydB
Operon udp
  Sites: AAGTTAGATCTGGTTCACACTT at -230 (score 4.4); TTCTGTGATCAAGTTAACCTTC at -92 (score 4.1)
  udp (Sputw3181_3629): Uridine phosphorylase (EC 2.4.2.3)
Operon narQ-narP
  Site: AATAGTGTTGTTGTTCACACTT at -114 (score 4.5)
  narQ (Sputw3181_3487): Nitrate/nitrite sensor protein (EC 2.7.3.-)
  narP (Sputw3181_3488): Nitrate/nitrite response regulator protein
Operon ilvC
  Site: TATAGTGATTTCAATCACAACC at -86 (score 4.3)
  ilvC (Sputw3181_3755): Ketol-acid reductoisomerase (EC 1.1.1.86)
Operon cydD-cydC-cyaB
  Site: TTTTGTGAATCGGTTAACAAAA at -169 (score 4.7)
  cydD (Sputw3181_0838): Transport ATP-binding protein CydD
  cydC (Sputw3181_0839): Transport ATP-binding protein CydC
  cyaB (Sputw3181_0840): adenylate cyclase CyaB, putative
Operon SO0544-SO0544.1
  Site: TTTTGTGAATTAGAGTAAAAAT at -242 (score 4)
  SO0544 (Sputw3181_0611): sensory box histidine kinase
  SO0544.1 (Sputw3181_0612): response regulator receiver protein
Operon SO2806
  Site: TCTTGTGAATTGAGTCACAGAG at -95 (score 4)
  SO2806 (Sputw3181_2545): hypothetical protein
Operon SO0543
  Site: ATTTTTACTCTAATTCACAAAA at -88 (score 4.2)
  SO0543 (Sputw3181_0610): hypothetical protein
Operon feoA-feoB
  Site: CATTGGGATTTTTATCACATAA at -155 (score 4.6)
  feoA (Sputw3181_2621): Ferrous iron transport protein A
  feoB (Sputw3181_2620): Ferrous iron transport protein B
Operon SO1539
  Site: AATAGTGAGCGATATCACGATT at -127 (score 4.5)
  SO1539 (Sputw3181_2819): Probable acylaminoacyl-peptidase (EC 3.4.19.1)
Operon sel1
  Site: TTTAGTGATATTAGTCAACTAA at -270 (score 4.2)
  sel1 (Sputw3181_3521): Sel1 domain protein repeat-containing protein precursor
Operon cytcB
  Site: AAATATTACTCCGATCACATTA at -95 (score 4.3)
  cytcB (Sputw3181_0043): diheme cytochrome c4
Operon cyaA
  Sites: AAATGTGATGCAGATCTCATTT at -91 (score 5.4); AAGTGTTAACATAAGCACACTT at -51 (score 3.8)
  cyaA (Sputw3181_3725): Adenylate cyclase (EC 4.6.1.1)
Operon putP
  Sites: ATGTTAGATTTTGATCACATTT at -60 (score 4.4); TAATGGGTTCTTGCTCAAACAT at -30 (score 3.8)
  putP (Sputw3181_1539): proline/sodium symporter PutP (TC 2.A.21.2.1) @ propionate/sodium symporter
Operon Sbal_0179-menD-SO4574-menC-SO4576
  Site: ACTTGGGATTAGTTTCACATTA at -90 (score 4.2)
  Sbal_0179 (Sputw3181_3897): transcriptional regulator, LysR family
  menD (Sputw3181_3898): 2-succinyl-5-enolpyruvyl-6-hydroxy-3-cyclohexene-1-carboxylic-acid synthase (EC 2.2.1.9)
  SO4574 (Sputw3181_3899): 2-succinyl-6-hydroxy-2,4-cyclohexadiene-1-carboxylate synthase (EC 4.2.99.20)
  menC (Sputw3181_3900): O-succinylbenzoate-CoA synthase (EC 4.2.1.-)
  SO4576 (Sputw3181_3901): O-succinylbenzoic acid--CoA ligase (EC 6.2.1.26)
Operon phk
  Sites: TCATGTGATCAAGCCTACATTT at -234 (score 4); AATTTGGATGTAGGGCACATTT at -95 (score 4.1)
  phk (Sputw3181_3114): Xylulose-5-phosphate phosphoketolase (EC 4.1.2.9)
Operon SO2535
  Site: TTTATTGATGGCGATCACAATT at -193 (score 4.7)
  SO2535 (Sputw3181_2233): Predicted glutamine amidotransferase
Operon cytcB
  Site: AAATATTACTCCGATCACATTA at -95 (score 4.3)
  cytcB (Sputw3181_0043): Cytochrome c4
Operon Sbal_2136
  Site: GTTTGTTATCTATATCACACAA at -48 (score 4.5)
  Sbal_2136 (Sputw3181_0090): putative OMR family iron-siderophore receptor precursor
Operon engB
  Site: TAATGTGATCGGAGTAATATTT at -96 (score 4.6)
  engB (Sputw3181_0044): GTP-binding protein EngB
Operon Sputw3181_3979
  Site: AAAAGTGAACTAGTTCTCAATT at -153 (score 4.5)
  Sputw3181_3979: hypothetical protein
Operon hmgA
  Site: AATTGATAACAAGATCACATAA at -66 (score 4.1)
  hmgA (Sputw3181_2354): Homogentisate 1,2-dioxygenase (EC 1.13.11.5)
Operon cyaC
  Site: TGTATTGATCCAGATCACAAAT at -101 (score 4.7)
  cyaC (Sputw3181_3024): Adenylate cyclase (EC 4.6.1.1)
Operon SO2753
  Site: TTAAGTGATCTAGCTCACTTAA at -234 (score 4.8)
  SO2753 (Sputw3181_2420): prolyl endopeptidase (EC 3.4.21.26)
Operon nqrA-2-nqrB-2-nqrC-2-nqrD-1-nqrE-2-nqrF-2
  Site: CAGCGTGATTGCGATCGCATTT at -129 (score 4.3)
  nqrA-2 (Sputw3181_3236): Na(+)-translocating NADH-quinone reductase subunit A (EC 1.6.5.-)
  nqrB-2 (Sputw3181_3235): Na(+)-translocating NADH-quinone reductase subunit B (EC 1.6.5.-)
  nqrC-2 (Sputw3181_3234): Na(+)-translocating NADH-quinone reductase subunit C (EC 1.6.5.-)
  nqrD-1 (Sputw3181_3233): Na(+)-translocating NADH-quinone reductase subunit D (EC 1.6.5.-)
  nqrE-2 (Sputw3181_3232): Na(+)-translocating NADH-quinone reductase subunit E (EC 1.6.5.-)
  nqrF-2 (Sputw3181_3231): Na(+)-translocating NADH-quinone reductase subunit F (EC 1.6.5.-)
Operon SO0584
  Site: ATTTGTTACTCTGCGCACATTT at -147 (score 4.3)
  SO0584 (Sputw3181_0647): methyl-accepting chemotaxis protein
Operon SO4520
  Site: AAACATGATCTGCTTAACAAAA at -172 (score 4.4)
  SO4520 (Sputw3181_0400): Oxygen-independent coproporphyrinogen III oxidase, putative
Operon Sputcn32_2347
  Site: AATTGCAACCTTGCTCACAATT at -191 (score 4.3)
  Sputcn32_2347 (Sputw3181_1661): methyl-accepting chemotaxis sensory transducer
Operon etfD
  Site: ATCTGTGACAGTCCTCACCCAA at -171 (score 4.2)
  etfD (Sputw3181_0242): Electron transfer flavoprotein-ubiquinone oxidoreductase (EC 1.5.5.1)
Operon hemC-hemD-hemX-hemY
  Sites: AAGTGTGCTTATGTTAACACTT at -173 (score 4.1); AAATGAGATCTGCATCACATTT at -133 (score 5.2)
  hemC (Sputw3181_3726): Porphobilinogen deaminase (EC 2.5.1.61)
  hemD (Sputw3181_3727): Uroporphyrinogen-III synthase (EC 4.2.1.75)
  hemX (Sputw3181_3728): Homolog of E. coli HemX protein
  hemY (Sputw3181_3729): HemY domain-containing protein
Operon SO4240
  Site: ATTAGTGATCGCTCCCACAGAA at -175 (score 4.2)
  SO4240 (Sputw3181_0373): tetratricopeptide domain protein precursor
Operon rpsT
  Site: TTAGGTGATTCATCTCAAAAAA at -225 (score 4.5)
  rpsT (Sputw3181_3109): SSU ribosomal protein S20p
Operon SO3890
  Site: TTGTGTGACACGAATCAAGTTT at -185 (score 4.4)
  SO3890 (Sputw3181_3399): methyl-accepting chemotaxis protein
Operon frdA-frdB
  Sites: TTTTGTTTTTGTGATAACAATT at -261 (score 3.9); TTTTGTGATAACAATTTAAGTT at -255 (score 3.7)
  frdA (Sputw3181_0204): succinate dehydrogenase flavoprotein subunit (EC 1.3.99.1)
  frdB (Sputw3181_0203): succinate dehydrogenase iron-sulfur protein (EC 1.3.99.1)
Operon fdrC-frdA-frdB
  Site: ATTTGTGAGCGATATTAACTTT at -67 (score 4.1)
  fdrC (Sputw3181_0499): fumarate reductase cytochrome b subunit
  frdA (Sputw3181_0500): succinate dehydrogenase flavoprotein subunit (EC 1.3.99.1)
  frdB (Sputw3181_0501): succinate dehydrogenase iron-sulfur protein (EC 1.3.99.1)
Operon mviN-ribF-ileS-lspA-fkbP-2-lytB-pilV-pilW-pilX-pilY1-pilE
  Site: TTTTTTGAGATGAATCACCTAA at -49 (score 4.5)
  mviN (Sputw3181_3108): proposed peptidoglycan lipid II flippase MurJ
  ribF (Sputw3181_3107): riboflavin kinase (EC 2.7.1.26) / FMN adenylyltransferase (EC 2.7.7.2)
  ileS (Sputw3181_3106): isoleucyl-tRNA synthetase (EC 6.1.1.5)
  lspA (Sputw3181_3105): lipoprotein signal peptidase (EC 3.4.23.36)
  fkbP-2 (Sputw3181_3104): FKBP-type peptidyl-prolyl cis-trans isomerase slpA (EC 5.2.1.8)
  lytB (Sputw3181_3103): 4-hydroxy-3-methylbut-2-enyl diphosphate reductase (EC 1.17.1.2)
  pilV (Sputw3181_3102): type IV fimbrial biogenesis protein PilV
  pilW (Sputw3181_3101): type IV fimbrial biogenesis protein PilW
  pilX (Sputw3181_3100): type IV fimbrial biogenesis protein PilX
  pilY1 (Sputw3181_3099): type IV fimbrial biogenesis protein PilY1
  pilE (Sputw3181_3098): type IV pilus biogenesis protein PilE
Operon lpdA
  Site: TATTGTGATCAGTATCAAACAC at -111 (score 4.7)
  lpdA (Sputw3181_0528): Dihydrolipoamide dehydrogenase (EC 1.8.1.4)
Operon Sputw3181_2068
  Site: GCGTGTGATCTATATCACATAA at -318 (score 4.6)
  Sputw3181_2068: TonB-dependent receptor
Operon SO4519
  Site: TTTTGTTAAGCAGATCATGTTT at -278 (score 4.1)
  SO4519 (Sputw3181_0399): sodium-dependent transporter
Operon fadD1
  Site: TTATGTGATGATGATCAAAATT at -154 (score 5.1)
  fadD1 (Sputw3181_2264): Long-chain-fatty-acid--CoA ligase (EC 6.2.1.3)
Operon SO0572
  Site: TATTTTGACTAAGGTCAAAATT at -102 (score 4.3)
  SO0572 (Sputw3181_0637): enoyl-CoA hydratase (EC 4.2.1.17)
Operon yniC
  Site: AAGTATGAATCAGGTCACACTC at -316 (score 3.9)
  yniC (Sputw3181_0533): 2-deoxyglucose-6-phosphate hydrolase YniC
Operon Sbal_3098
  Site: ATTTTTAACCTGCGTCACATTT at -260 (score 4.4)
  Sbal_3098 (Sputw3181_2977): 83 kDa decaheme outer membrane cytochrome c
Operon mccA
  Sites: TAATGTGATCTTATTCGTTATT at -328 (score 4.3); TAATGTGCTCTAGCTCTGATTT at -132 (score 4.3)
  mccA (Sputw3181_0577): cytochrome c, putative
Operon SO3421
  Site: AAACGAGATCTAAATCACAAAA at -242 (score 4.8)
  SO3421 (Sputw3181_1273): b-type cytochrome, putative
Operon SO3895
  Site: AAATGCGATATAGATCACAAAC at -317 (score 4.9)
  SO3895 (Sputw3181_3395): HesA/MoeB/ThiF family protein related to EC-YgdL
Operon SO1326
  Sites: AATAGTGATTTTTATTGCAAAT at -293 (score 4.3); GTTTGTGATGTAGATCGCTAAA at -224 (score 4.3)
  SO1326 (Sputw3181_3027): COG1242: Predicted Fe-S oxidoreductase
Operon astC-astA-astD-SO0620
  Site: AACTGGTATTTTGATCACATTT at -142 (score 4.1)
  astC (Sputw3181_3529): Acetylornithine aminotransferase (EC 2.6.1.11) / N-succinyl-L,L-diaminopimelate aminotransferase (EC 2.6.1.17) / Succinylornithine transaminase (EC 2.6.1.81)
  astA (Sputw3181_3528): Arginine N-succinyltransferase (EC 2.3.1.109)
  astD (Sputw3181_3527): Succinylglutamic semialdehyde dehydrogenase (EC 1.2.1.71)
  SO0620 (Sputw3181_3526): FIG008480: hypothetical protein
Operon SO4606-SO4607-coxG-SO4609
  Site: ATAAGTGATCTTGATCAATATT at -309 (score 4.4)
  SO4606 (Sputw3181_0133): cytochrome c oxidase polypeptide II (EC 1.9.3.1)
  SO4607 (Sputw3181_0132): cytochrome c oxidase polypeptide I (EC 1.9.3.1)
  coxG (Sputw3181_0131): cytochrome oxidase biogenesis protein Cox11-CtaG, copper delivery to Cox1
  SO4609 (Sputw3181_0130): cytochrome c oxidase polypeptide III (EC 1.9.3.1)
Operon SO4232-glpK
  Site: AAAAGTGATTTTTATCACTAAA at -195 (score 4.6)
  SO4232 (Sputw3181_0378): long-chain fatty acid transport protein
  glpK (Sputw3181_0379): glycerol kinase (EC 2.7.1.30)
Operon hcp-hcr
  Site: TAAGGTGATAACCCTCGCAAAT at -124 (score 4.3)
  hcp (Sputw3181_2990): Hydroxylamine reductase (EC 1.7.-.-)
  hcr (Sputw3181_2989): Flavodoxin reductases (ferredoxin-NADPH reductases) family 1
Operon SO3699.1
  Site: AAGTGTTACGCCTATCCCAAAT at -185 (score 4)
  SO3699.1 (Sputw3181_0951): hypothetical protein
Operon SO4131
  Sites: TTATGTGATTTTGACAACAACA at -198 (score 4.2); AAATGTGAATTTTTGCATATAT at -157 (score 4.4)
  SO4131 (Sputw3181_3628): nucleoside-binding outer membrane protein
Operon hutC-hutU-hutH
  Site: TTATGTGAGCTGGCTTGTATTT at -178 (score 4.1)
  hutC (Sputw3181_3999): histidine utilization repressor
  hutU (Sputw3181_3998): urocanate hydratase (EC 4.2.1.49)
  hutH (Sputw3181_3997): histidine ammonia-lyase (EC 4.3.1.3)
Operon hyaA-hyaB-hydC-hyaD-hyaE-hyaF
  Sites: AAATTAGATCTGCGTCATGTTA at -167 (score 3.7); ATTCTTGATATACATCAATAAT at -107 (score 4)
  hyaA (Sputw3181_1924): Quinone-reactive Ni/Fe-hydrogenase small chain precursor (EC 1.12.5.1)
  hyaB (Sputw3181_1923): Quinone-reactive Ni/Fe-hydrogenase large chain (EC 1.12.5.1)
  hydC (Sputw3181_1922): Ni,Fe-hydrogenase I cytochrome b subunit
  hyaD (Sputw3181_1921): Hydrogenase maturation protease (EC 3.4.24.-)
  hyaE (Sputw3181_1920): NiFe hydrogenase assembly chaperone, HyaE
  hyaF (Sputw3181_1919): NiFe hydrogenase assembly protein, HypF
Operon Sputw3181_3896-nrfB-nrfC-nrfD-2
  Site: AAGTGTGATACTGGTCAATAAA at -99 (score 4.2)
  Sputw3181_3896: hypothetical protein
  nrfB (Sputw3181_3895): Cytochrome c-type protein NrfB precursor
  nrfC (Sputw3181_3894): 4Fe-4S ferredoxin iron-sulfur binding domain-containing protein
  nrfD-2 (Sputw3181_3893): nitrite reductase, quinol dehydrogenase component, NrfD
Operon purH-purD
  Site: TATTGTGAAATCACGCAGAAAA at -193 (score 4)
  purH (Sputw3181_0542): IMP cyclohydrolase (EC 3.5.4.10) / Phosphoribosylaminoimidazolecarboxamide formyltransferase (EC 2.1.2.3)
  purD (Sputw3181_0541): Phosphoribosylamine--glycine ligase (EC 6.3.4.13)
Operon hmgR
  Site: TTATGTGATCTTGTTATCAATT at -148 (score 4.8)
  hmgR (Sputw3181_2353): Tyrosine degradation transcriptional regulator, LysR family
Operon ompW
  Site: ATAAATGCTGCGTATCACATAA at -211 (score 4.2)
  ompW (Sputw3181_2709): outer membrane protein W precursor
Operon fadB-fadA
  Site: CTCTGTGCAGTGTATCACAAAG at -210 (score 3.7)
  fadB (Sputw3181_0013): enoyl-CoA hydratase (EC 4.2.1.17) / delta(3)-cis-delta(2)-trans-enoyl-CoA isomerase (EC 5.3.3.8) / 3-hydroxyacyl-CoA dehydrogenase (EC 1.1.1.35) / 3-hydroxybutyryl-CoA epimerase (EC 5.1.2.3)
  fadA (Sputw3181_0012): 3-ketoacyl-CoA thiolase (EC 2.3.1.16) @ acetyl-CoA acetyltransferase (EC 2.3.1.9)
Operon ccoN-ccoO-ccoQ-ccoP
  Site: TTTTTTGACATTGCTCAAGTAT at -171 (score 4.2)
  ccoN (Sputw3181_2046): Cbb3-type cytochrome c oxidase, subunit I, CcoN
  ccoO (Sputw3181_2047): Cbb3-type cytochrome c oxidase, subunit II, CcoO
  ccoQ (Sputw3181_2048): Cbb3-type cytochrome c oxidase, subunit IV, CcoQ
  ccoP (Sputw3181_2049): Cbb3-type cytochrome c oxidase, subunit III, CcoP
Operon phhA-phhB
  Site: AAGTGTGAGGGAGTTAACAAAA at -75 (score 4.7)
  phhA (Sputw3181_2715): Phenylalanine-4-hydroxylase (EC 1.14.16.1)
  phhB (Sputw3181_2714): Pterin-4-alpha-carbinolamine dehydratase (EC 4.2.1.96)
Operon fahA-maiA
  Site: AAATGTGATTTGTGTCACGCTA at -229 (score 5)
  fahA (Sputw3181_2712): Fumarylacetoacetate hydrolase family protein
  maiA (Sputw3181_2711): Maleylacetoacetate isomerase (EC 5.2.1.2)
Operon Spea_1673
  Site: AGTTGTTAAGTGCCTCCCAAAT at -298 (score 3.8)
  Spea_1673 (Sputw3181_1632): hypothetical protein
Operon SO3553-purE-purK-SO3556
  Site: ATTTGCAATCATGATCACACAG at -81 (score 4)
  SO3553 (Sputw3181_3123): putative sulfate permease
  purE (Sputw3181_3124): phosphoribosylaminoimidazole carboxylase catalytic subunit (EC 4.1.1.21)
  purK (Sputw3181_3125): phosphoribosylaminoimidazole carboxylase ATPase subunit (EC 4.1.1.21)
  SO3556 (Sputw3181_3126): cyclic nucleotide phosphodiesterase, putative
Operon shew_3181-shew_3182
  Site: TTTTGTGAAGCACTGCAAAGAT at -216 (score 4.2)
  shew_3181 (Sputw3181_0556): twin-arginine translocation pathway signal precursor
  shew_3182 (Sputw3181_0555): tetraheme cytochrome c
Operon frdC1-fdrC2-frdA-frdB
  Sites: TTTTGTGATCTTCTTCTAAGAG at -144 (score 4.3); ATTTGTGAGCGATATTAACTTT at -67 (score 4.1)
  frdC1 (Sputw3181_0498): Fumarate reductase cytochrome b subunit
  fdrC2 (Sputw3181_0499): Fumarate reductase cytochrome b subunit
  frdA (Sputw3181_0500): Succinate dehydrogenase flavoprotein subunit (EC 1.3.99.1)
  frdB (Sputw3181_0501): Succinate dehydrogenase iron-sulfur protein (EC 1.3.99.1)
Operon yfiA-2
  Site: TTTTGTGATTTAGATCTCGTTT at -77 (score 5.1)
  yfiA-2 (Sputw3181_1272): Ribosome hibernation protein YfiA
Operon SO1787
  Site: AACTGAGATCGGGATCACATGA at -154 (score 4)
  SO1787 (Sputw3181_2618): probable membrane protein YPO2362
Operon Sputcn32_1188-Sputcn32_1189
  Site: AAATGTGACGCAGGTTAAAAAT at -111 (score 4.4)
  Sputcn32_1188 (Sputw3181_2976): iron-sulfur cluster-binding protein
  Sputcn32_1189 (Sputw3181_2975): hypothetical protein
Operon mtrF
  Site: ATTTGCAATATTCATCACATTT at -201 (score 4.5)
  mtrF (Sputw3181_2721): decaheme cytochrome c MtrF
Operon purT
  Site: TAGCTTGATCAAAAACACAGTT at -119 (score 3.8)
  purT (Sputw3181_3164): phosphoribosylglycinamide formyltransferase 2 (EC 2.1.2.-)
Operon hemB-1
  Site: CAATGTGATATAAGTCACTTAA at -144 (score 4.6)
  hemB-1 (Sputw3181_2270): porphobilinogen synthase (EC 4.2.1.24)
Operon kefA
  Site: TTACATGATACGCTTCACAATG at -94 (score 4.3)
  kefA (Sputw3181_3633): mechanosensitive ion channel
Operon SO0737
  Site: TAATGTGCGACACAGCACATAA at -144 (score 4.4)
  SO0737 (Sputw3181_3478): outer membrane receptor proteins, mostly Fe transport
Operon crp
  Site: TTAGTTGACTAATATCACTAAA at -174 (score 3.5)
  crp (Sputw3181_3522): Cyclic AMP receptor protein Crp
Operon Sputw3181_1519
  Site: AATAGTGATAAAGATCGCGTTT at -171 (score 4.5)
  Sputw3181_1519: hypothetical protein
Operon Sputw3181_3624
  Site: TAATTTGACCTAGATCAAAGTT at -90 (score 4.6)
  Sputw3181_3624: hypothetical protein
Operon cdd
  Sites: TATGGTGAAATCGGTCAAATAC at -131 (score 3.8); AAACGCGAGCTAACTCGCATTT at -82 (score 4.2)
  cdd (Sputw3181_2531): cytidine deaminase (EC 3.5.4.5)
Operon Spea_3089
  Site: TTATGTGAAGCAGATCGCCATT at -213 (score 4.6)
  Spea_3089 (Sputw3181_3220): hypothetical protein
Operon ydhD
  Site: ATTTGTGATGTGAATCATTGTT at -156 (score 4.5)
  ydhD (Sputw3181_2337): Probable monothiol glutaredoxin ydhD
Operon SO4503-SO4502
  Sites: AAGTTTGAAGTAGATCATCAAA at -131 (score 4); AATTGCGATAGATCACGCATTT at -35 (score 4.1)
  SO4503 (Sputw3181_3865): formate dehydrogenase chain D (EC 1.2.1.2)
  SO4502 (Sputw3181_3864): conserved domain protein
Operon mtrC-mtrA-mtrB
  Site: TAGAAAGATCCAAGTCACACAT at -190 (score 3.5)
  mtrC (Sputw3181_2623): surface localized decaheme cytochrome c lipoprotein, MtrC
  mtrA (Sputw3181_2624): periplasmic decaheme cytochrome c, MtrA
  mtrB (Sputw3181_2625): outer membrane protein, MtrB
Operon yfiA-1
  Site: TTCTTTGATGTAACTCACATTT at -145 (score 4.9)
  yfiA-1 (Sputw3181_1287): ribosomal subunit interface protein
Operon mtrF
  Site: ATTTGCAATATTCATCACATTT at -201 (score 4.5)
  mtrF (Sputw3181_2721): decaheme cytochrome c MtrF
Operon lldP-dldD
  Sites: CTAAGTGATCGAGATCACAGAT at -261 (score 4.7); CAAGATGATCTAGATCATATTA at -179 (score 4)
  lldP (Sputw3181_2834): L-lactate permease
  dldD (Sputw3181_2835): D-lactate dehydrogenase, Fe-S protein, FAD/FMN-containing
Operon SO0939-Sputw3181_3295
  Sites: TACTGTGATCTTGCTAACCCAA at -388 (score 4.4); AAATGGATTTAAATTCACATAA at -253 (score 3.5)
  SO0939 (Sputw3181_3294): split-soret diheme cytochrome c
  Sputw3181_3295: hypothetical protein
Operon sdhC-SO1927.1-sdhA-sdhB-sucA-sucB-sucC-sucD
  Site: TGCCGTGATTTATCTCCCAGTT at -66 (score 3.8)
  sdhC (Sputw3181_1735): Succinate dehydrogenase cytochrome b-556 subunit
  SO1927.1 (Sputw3181_1736): Succinate dehydrogenase hydrophobic membrane anchor protein
  sdhA (Sputw3181_1737): succinate dehydrogenase flavoprotein subunit (EC 1.3.99.1)
  sdhB (Sputw3181_1738): succinate dehydrogenase iron-sulfur protein (EC 1.3.99.1)
  sucA (Sputw3181_1739): 2-oxoglutarate dehydrogenase E1 component (EC 1.2.4.2)
  sucB (Sputw3181_1740): dihydrolipoamide succinyltransferase component (E2) of 2-oxoglutarate dehydrogenase complex (EC 2.3.1.61)
  sucC (Sputw3181_1741): succinyl-CoA ligase [ADP-forming] beta chain (EC 6.2.1.5)
  sucD (Sputw3181_1742): succinyl-CoA ligase [ADP-forming] alpha chain (EC 6.2.1.5)
Operon SO2757
  Site: ATTTAAGACCAATATCACATTT at -225 (score 4.2)
  SO2757 (Sputw3181_2424): Histidine permease YuiF
Operon SO3811-ppiA-SO3813-ampG
  Site: TAATGTGATTGGTATAATATAC at -116 (score 4.4)
  SO3811 (Sputw3181_3351): lipoprotein, putative
  ppiA (Sputw3181_3352): peptidyl-prolyl cis-trans isomerase ppiA precursor (EC 5.2.1.8)
  SO3813 (Sputw3181_3353): hypothetical protein
  ampG (Sputw3181_3354): AmpG permease
Operon cymA
  Site: AAGTGTGCCATCGATTACAATT at -306 (score 4.1)
  cymA (Sputw3181_3916): membrane anchored tetraheme cytochrome c, CymA
Operon SO4018
  Site: AAGTGTGGTTTGTATCACTATT at -159 (score 4.2)
  SO4018 (Sputw3181_0683): hypothetical protein
Operon SO3406-SO3407-SO3408
  Site: AATTGTGACTTACCCCTCATTA at -315 (score 4.5)
  SO3406 (Sputw3181_1285): FIG024006: iron uptake protein
  SO3407 (Sputw3181_1284): FIG138928: iron-regulated membrane protein
  SO3408 (Sputw3181_1283): FIG016502: iron uptake protein
Operon pepQ-SO0023-trkH-1-hemG
  Site: CTTTGTGATACACTGCACAGAG at -302 (score 4.2)
  pepQ (Sputw3181_0014): Xaa-Pro dipeptidase PepQ (EC 3.4.13.9)
  SO0023 (Sputw3181_0015): FIG000605: protein co-occurring with transport systems (COG1739)
  trkH-1 (Sputw3181_0016): potassium uptake protein TrkH
  hemG (Sputw3181_0017): protoporphyrinogen IX oxidase, oxygen-independent, HemG (EC 1.3.-.-)
Operon sodB
  Site: AACAATGATTCACATCACAAAT at -91 (score 4.3)
  sodB (Sputw3181_2338): superoxide dismutase [Fe] (EC 1.15.1.1)
Operon mdh
  Site: AAACTAGATCCATGTCACACAT at -46 (score 4)
  mdh (Sputw3181_0722): malate dehydrogenase (EC 1.1.1.37)
Operon SO4134
  Site: AATATTGATCTAAGTCACAATT at -89 (score 4.7)
  SO4134 (Sputw3181_3630): Protein of unknown function DUF465
Operon fadE2
  Site: AATTGTGATCGCCATCAATAAA at -72 (score 4.6)
  fadE2 (Sputw3181_2234): Acyl-CoA dehydrogenase, short-chain specific (EC 1.3.99.2)
Operon lipB-lipA
  Site: AAATGTGATCTATCTTACATTT at -75 (score 5.3)
  lipB (Sputw3181_1028): Octanoate-[acyl-carrier-protein]-protein-N-octanoyltransferase
  lipA (Sputw3181_1027): Lipoate synthase
Operon SO3090-SO3091-Sputw3181_1545-SO3093-SO3094-SO3095
  Site: AAGTGTGATCTGATTCTAACTT at -97 (score 4.6)
  SO3090 (Sputw3181_1547): MoxR-like ATPase in aerotolerance operon
  SO3091 (Sputw3181_1546): Conserved hypothetical protein
  Sputw3181_1545: hypothetical protein
  SO3093 (Sputw3181_1544): von Willebrand factor type A domain protein
  SO3094 (Sputw3181_1543): TPR domain protein in aerotolerance operon
  SO3095 (Sputw3181_1542): hypothetical protein
